# glycerate dehydrogenase
KEGG ortholog K00018
Symbol: hprA
EC: 1.1.1.29

## Reactions catalysed
* Glycolate + NAD+ <=> Glyoxylate + NADH + H+ (R00717)
* D-Glycerate + NAD+ <=> Hydroxypyruvate + NADH + H+ (R01388)

## Pathways
* Glycine, serine and threonine metabolism (map00260)
* Glyoxylate and dicarboxylate metabolism (map00630)
* Methane metabolism (map00680)
* Metabolic pathways (map01100)
* Biosynthesis of secondary metabolites (map01110)
* Microbial metabolism in diverse environments (map01120)
* Carbon metabolism (map01200)

## Modules
* Formaldehyde assimilation, serine pathway (M00346)

## Functional classification
* Enzymes > 1. Oxidoreductases > 1.1  Acting on the CH-OH group of donors > 1.1.1  With NAD+ or NADP+ as acceptor > 1.1.1.29  glycerate dehydrogenase

## Genes in model organisms
* Pseudomonas aeruginosa PAO1: hprA

## Cross-references
* COG: COG1052
* GO: 0008465

## References
* Daniel SG and Becker WM. Transgenic analysis of the 5'- and 3'-flanking regions of the NADH-dependent hydroxypyruvate reductase gene from Cucumis sativus L. Plant Mol Biol 28:821-36 (1995) PMID:7640355
* Chistoserdova LV and Lidstrom ME. Genetics of the serine cycle in Methylobacterium extorquens AM1: identification of sgaA and mtdA and sequences of sgaA, hprA, and mtdA. J Bacteriol 176:1957-68 (1994) PMID:8144463
